RAB11FIP5 (Homo sapiens): relations recorded in PhosphoSitePlus

RAB11FIP5 has its phosphorylation controlled by GSK3B [PMID 20068231, 20363803, 22617229, 23312004, 23749302, 23836654 and 7 more].